MAPRE2 (microtubule-associated protein, RP/EB family, member 2)
Signalling relations curated in SPIKE. Organism: Homo sapiens.

Interacts with: PHLDA3 (Y2H) [PMID 17145710]; MAPRE2 (Y2H) [PMID 16189514]; MAPRE2 (Y2H) [PMID 16189514]; LMO2 (IP) [PMID 16189514]; MAPRE3 (IP) [PMID 16189514]; NIF3L1 (IP) [PMID 16189514, 16713569]